pathway: Arginine and proline metabolism

ModelSEED model template for Gram-negative bacteria, version 7. Each reaction is followed by the functional roles that bring it into a model.

ATP + CO2 + NH3 <=> ADP + 2 H+ + Carbamoylphosphate (rxn00114; conditional)
  requires: Carbamate kinase (EC 2.7.2.2)
S-Adenosyl-L-methionine + H+ => CO2 + S-Adenosylmethioninamine (rxn00127; conditional)
  requires: S-adenosylmethionine decarboxylase proenzyme (EC 4.1.1.50), prokaryotic class 1A OR S-adenosylmethionine decarboxylase proenzyme (EC 4.1.1.50), eukaryotic OR S-adenosylmethionine decarboxylase proenzyme (EC 4.1.1.50), prokaryotic class 1B
Putrescine + S-Adenosylmethioninamine => H+ + 5-Methylthioadenosine + Spermidine (rxn01406; conditional)
  requires: Spermidine synthase (EC 2.5.1.16) OR (Spermidine synthase-like protein AND Spermidine synthase long (EC 2.5.1.16))
H2O + O2 + Spermidine => H2O2 + 4-Aminobutanal + 1,3-Propanediamine (rxn01401; conditional)
H2O + NADP + 4-Aminobutanal => NADPH + 2 H+ + GABA (rxn01459; conditional)
  requires: Aldehyde dehydrogenase (EC 1.2.1.3)
L-Arginine + GABA <=> Ornithine + 4-Guanidinobutanoate (rxn01461; conditional)
2-Oxoglutarate + Ornithine <=> L-Glutamate + L-Glutamate5-semialdehyde (rxn00467; conditional)
  requires: Ornithine aminotransferase (EC 2.6.1.13)
ATP + L-Glutamate => ADP + L-Glutamyl 5-phosphate (rxn00179; conditional)
  requires: Glutamate 5-kinase (EC 2.7.2.11)
NADPH + H+ + L-Glutamyl 5-phosphate => NADP + Phosphate + L-Glutamate5-semialdehyde (rxn02373; conditional)
  requires: Gamma-glutamyl phosphate reductase (EC 1.2.1.41)
H2O + NAD + Octopine <=> NADH + Pyruvate + L-Arginine + H+ (rxn00402; conditional)
H2O + L-Arginine => Ornithine + Urea (rxn00394; conditional)
  requires: Arginase (EC 3.5.3.1)
H2O + 2 H+ + Urea => CO2 + 2 NH3 (rxn00101; conditional)
  requires: (Urease alpha subunit (EC 3.5.1.5) AND Urease beta subunit (EC 3.5.1.5) AND Urease gamma subunit (EC 3.5.1.5)) OR Urease accessory protein UreG OR Urease accessory protein UreD OR Urease accessory protein UreF OR Urease accessory protein UreE
H2O + NADP + D-Nopaline <=> NADPH + 2-Oxoglutarate + L-Arginine + H+ (rxn00403; conditional)
H2O + L-Arginine => NH3 + Citrulline (rxn00395; conditional)
  requires: Arginine deiminase (EC 3.5.3.6)
Ornithine + Carbamoylphosphate => Phosphate + H+ + Citrulline (rxn01019; conditional)
  requires: Ornithine carbamoyltransferase (EC 2.1.3.3)
H2O + N-Acetylornithine <=> Acetate + Ornithine (rxn00469; conditional)
  requires: Acetylornithine deacetylase (EC 3.5.1.16) OR N-acetylornithine deacetylase (EC 3.5.1.16) OR N-acetyl-L-citrulline deacetylase OR Acetylornithine deacetylase/Succinyl-diaminopimelate desuccinylase and related deacylases
Ornithine + H+ => CO2 + Putrescine (rxn00470; conditional)
  requires: Ornithine decarboxylase (EC 4.1.1.17) OR Ornithine decarboxylase (EC 4.1.1.17), eukaryotic OR Pyridoxal 5-phosphate (PLP)-dependent ornithine decarboxylase (EC 4.1.1.17)
H2O + O2 + Putrescine => NH3 + H2O2 + 4-Aminobutanal (rxn00852; conditional)
H2O + NAD + 4-Aminobutanal => NADH + 2 H+ + GABA (rxn01851; conditional)
  requires: Aldehyde dehydrogenase (EC 1.2.1.3) OR 4-aminobutyraldehyde dehydrogenase (EC 1.2.1.19)
ATP + L-Histidine + GABA => PPi + AMP + 2 H+ + Homocarnosine (rxn01463; conditional)
H2O + Homocarnosine <=> L-Histidine + GABA (rxn01464; conditional)
ATP + Glycocyamine => ADP + H+ + Phosphoguanidinoacetate (rxn01877; conditional)
5-Aminopentanoate + Lipoate <=> D-Proline + Dihydrolipoate (rxn02029; conditional)
  requires: D-proline reductase, 23 kDa subunit (EC 1.21.4.1) AND D-proline reductase, 45 kDa subunit (EC 1.21.4.1) AND D-proline reductase, 26 kDa subunit (EC 1.21.4.1)
O2 + D-Proline => H2O2 + H+ + 1-Pyrroline-2-carboxylate (rxn02071; conditional)
  requires: D-amino-acid oxidase (EC 1.4.3.3)
NAD + L-Proline <=> NADH + 2 H+ + 1-Pyrroline-2-carboxylate (rxn00928; conditional)
NADP + L-Proline <=> NADPH + 2 H+ + 1-Pyrroline-2-carboxylate (rxn00930; conditional)
2-Oxo-5-aminovalerate <=> H2O + H+ + 1-Pyrroline-2-carboxylate (rxn02326; gapfilling)
NAD + trans-4-Hydroxy-L-proline <=> NADH + 2 H+ + 3-Hydroxy-L-1-pyrroline-5-carboxylate (rxn02356; conditional)
  requires: Pyrroline-5-carboxylate reductase (EC 1.5.1.2), ProG-like
NAD + trans-4-Hydroxy-L-proline <=> NADH + 2 H+ + 4-Oxoproline (rxn02355; conditional)
NADP + trans-4-Hydroxy-L-proline <=> NADPH + 2 H+ + 4-Oxoproline (rxn02357; conditional)
NADP + trans-4-Hydroxy-L-proline <=> NADPH + 2 H+ + 3-Hydroxy-L-1-pyrroline-5-carboxylate (rxn02358; conditional)
  requires: Pyrroline-5-carboxylate reductase (EC 1.5.1.2), ProG-like
trans-4-Hydroxy-L-proline <=> cis-4-Hydroxy-D-proline (rxn02360; conditional)
  requires: 4-hydroxyproline epimerase (EC 5.1.1.8)
O2 + cis-4-Hydroxy-D-proline => H2O2 + H+ + 1-Pyrroline-4-hydroxy-2-carboxylate (rxn02946; conditional)
  requires: D-amino-acid oxidase (EC 1.4.3.3)
NH3 + 2,5-Dioxopentanoate => H2O + H+ + 1-Pyrroline-4-hydroxy-2-carboxylate (rxn01635; conditional)
  requires: 1-pyrroline-4-hydroxy-2-carboxylate deaminase (EC 3.5.4.22)
FAD + trans-4-Hydroxy-L-proline <=> FADH2 + 3-Hydroxy-L-1-pyrroline-5-carboxylate (rxn02359; conditional)
trans-L-3-Hydroxyproline <=> H2O + 1-Pyrroline-2-carboxylate (rxn03037; conditional)
H2O + H+ + 3-Hydroxy-L-1-pyrroline-5-carboxylate <=> L-4-Hydroxyglutamatesemialdehyde (rxn03070; gapfilling)
NADH + 2 H+ + 4-Hydroxy-L-glutamate <=> H2O + NAD + L-4-Hydroxyglutamatesemialdehyde (rxn03424; conditional)
2 H2O + NAD + 3-Hydroxy-L-1-pyrroline-5-carboxylate <=> NADH + H+ + 4-Hydroxy-L-glutamate (rxn03071; conditional)
2 H2O + NADP + 3-Hydroxy-L-1-pyrroline-5-carboxylate <=> NADPH + H+ + 4-Hydroxy-L-glutamate (rxn03072; conditional)
D-Aspartate + 4-Hydroxy-2-oxoglutarate <=> Oxaloacetate + 4-Hydroxy-L-glutamate (rxn03426; conditional)
H2O + H+ + 1-Pyrroline-4-hydroxy-2-carboxylate <=> 2-Oxo-4-hydroxy-5-aminovalerate (rxn03073; gapfilling)
1-Pyrroline-4-hydroxy-2-carboxylate <=> H2O + Pyrrole-2-carboxylate (rxn03074; gapfilling)
Carbamoylphosphate + N-Acetylornithine => Phosphate + H+ + N-Acetyl-L-citrulline (rxn05012; conditional)
  requires: N-acetylornithine carbamoyltransferase (EC 2.1.3.9)
H2O + N-Acetyl-L-citrulline <=> Acetate + Citrulline (rxn15972; conditional)
  requires: Acetylornithine deacetylase (EC 3.5.1.16) OR N-acetylornithine deacetylase (EC 3.5.1.16) OR N-acetyl-L-citrulline deacetylase OR Acetylornithine deacetylase/Succinyl-diaminopimelate desuccinylase and related deacylases
H2O + N-Acetylputrescine <=> Acetate + Putrescine (rxn00857; conditional)
Acetyl-CoA + Putrescine => CoA + H+ + N-Acetylputrescine (rxn00855; conditional)
  requires: Spermidine N1-acetyltransferase (EC 2.3.1.57)
H2O + O2 + N-Acetylputrescine => NH3 + H2O2 + N4-Acetylaminobutanal (rxn02826; conditional)
H2O + NAD + N4-Acetylaminobutanal <=> NADH + 2 H+ + 4-Acetamidobutanoate (rxn03423; conditional)
Acetate + GABA <=> H2O + 4-Acetamidobutanoate (rxn01460; conditional)
H2O + 3 H+ + Allophanate => 2 CO2 + 2 NH3 (rxn00002; conditional)
  requires: Allophanate hydrolase 2 subunit 1 (EC 3.5.1.54) AND Allophanate hydrolase 2 subunit 2 (EC 3.5.1.54) AND Allophanate hydrolase (EC 3.5.1.54)
H2O + NAD + L-Glutamate5-semialdehyde => NADH + L-Glutamate + 2 H+ (rxn00183; conditional)
  requires: Delta-1-pyrroline-5-carboxylate dehydrogenase (EC 1.5.1.12) OR Delta-1-pyrroline-5-carboxylate dehydrogenase (EC 1.2.1.88)
Acetyl-CoA + L-Glutamate => CoA + H+ + N-Acetyl-L-glutamate (rxn00192; conditional)
  requires: N-acetylglutamate synthase (EC 2.3.1.1) OR Acetyltransferase, GNAT family (EC 2.3.1.1) OR Acetyltransferase, GNAT family OR Acetyltransferase, GNAT family (EC 2.3.1.-)
ATP + N-Acetyl-L-glutamate <=> ADP + n-acetylglutamyl-phosphate (rxn01917; conditional)
  requires: Acetylglutamate kinase (EC 2.7.2.8) OR N-acetylglutamate kinase (EC 2.7.2.8)
NADPH + H+ + n-acetylglutamyl-phosphate => NADP + Phosphate + 2-Acetamido-5-oxopentanoate (rxn02465; conditional)
  requires: N-acetyl-gamma-glutamyl-phosphate reductase (EC 1.2.1.38) OR N-succinyl-gamma-glutamyl-phosphate reductase
H2O + N-Succinyl-L-glutamate <=> L-Glutamate + Succinate (rxn00291; conditional)
  requires: Succinylglutamate desuccinylase (EC 3.5.1.96)
L-Glutamate + N-Acetylornithine <=> Ornithine + N-Acetyl-L-glutamate (rxn01636; conditional)
  requires: Glutamate N-acetyltransferase (EC 2.3.1.35)
Ornithine => NH3 + L-Proline (rxn00471; conditional)
  requires: Ornithine cyclodeaminase (EC 4.3.1.12) OR Ornithine cyclodeaminase-like protein
O2 + 2-Oxoglutarate + L-Proline => CO2 + Succinate + trans-4-Hydroxy-L-proline (rxn00932; conditional)
  requires: Peptidyl prolyl 4-hydroxylase, alpha subunit (EC 1.14.11.2) OR Similar to eukaryotic Peptidyl prolyl 4-hydroxylase, alpha subunit (EC 1.14.11.2)
ATP + L-Arginine => ADP + H+ + Phosphoarginine (rxn00396; conditional)
NADPH + O2 + L-Arginine + H+ => H2O + NADP + N-(omega)-Hydroxyarginine (rxn00400; conditional)
  requires: Nitric oxide synthase oxygenase (EC 1.-.-.-)
NADPH + 2 O2 + 2 N-(omega)-Hydroxyarginine => 2 H2O + NADP + H+ + 2 Citrulline + 2 NO (rxn14091; conditional)
O2 + L-Arginine => H2O + CO2 + 4-Guanidinobutanamide (rxn00401; conditional)
H2O + 4-Guanidinobutanamide => NH3 + 4-Guanidinobutanoate (rxn02275; conditional)
  requires: Aliphatic amidase amiE (EC 3.5.1.4)
H2O + 4-Guanidinobutanoate <=> Urea + GABA (rxn01462; conditional)
  requires: guanidinobutyrase (EC 3.5.3.7)
ATP + Urea + H2CO3 => ADP + Phosphate + H+ + Allophanate (rxn00560; conditional)
L-Arginine + H+ => CO2 + Agmatine (rxn00405; conditional)
  requires: Arginine decarboxylase, catabolic (EC 4.1.1.19) OR Biosynthetic arginine decarboxylase (EC 4.1.1.19) OR Arginine decarboxylase (EC 4.1.1.19)
H2O + Agmatine => Urea + Putrescine (rxn00858; conditional)
  requires: Agmatinase (EC 3.5.3.11)
2-Oxoglutarate + Putrescine <=> L-Glutamate + 4-Aminobutanal (rxn00856; conditional)
  requires: Putrescine aminotransferase (EC 2.6.1.82)
ATP + L-Glutamate + Putrescine => ADP + Phosphate + H+ + gamma-L-Glutamylputrescine (rxn05123; conditional)
  requires: Gamma-glutamyl-putrescine synthetase (EC 6.3.1.11)
H2O + O2 + gamma-L-Glutamylputrescine => NH3 + H2O2 + gamma-glutamyl-gamma-butyraldehyde (rxn05124; conditional)
  requires: Gamma-glutamyl-putrescine oxidase (EC1.4.3.-)
H2O + NAD + gamma-glutamyl-gamma-butyraldehyde => NADH + 2 H+ + gamma-Glutamyl-GABA (rxn05126; conditional)
  requires: Gamma-glutamyl-aminobutyraldehyde dehydrogenase (EC 1.2.1.-)
H2O + gamma-Glutamyl-GABA <=> L-Glutamate + GABA (rxn05128; conditional)
  requires: Gamma-glutamyl-GABA hydrolase (EC 3.5.1.94)
2-Oxoglutarate + N-Acetylornithine <=> L-Glutamate + 2-Acetamido-5-oxopentanoate (rxn01637; conditional)
  requires: Acetylornithine aminotransferase (EC 2.6.1.11) OR Acetylornithine aminotransferase 1 (EC 2.6.1.11) OR N-acetylornithine aminotransferase (EC 2.6.1.11)
2-Oxoglutarate + N2-Succinyl-L-ornithine <=> L-Glutamate + N-Succinyl-L-glutamate 5-semialdehyde (rxn02944; conditional)
  requires: Succinylornithine transaminase (EC 2.6.1.81)
H2O + NAD + N-Succinyl-L-glutamate 5-semialdehyde => NADH + 2 H+ + N-Succinyl-L-glutamate (rxn03422; conditional)
  requires: Succinylglutamic semialdehyde dehydrogenase (EC 1.2.1.71)
L-Arginine + Succinyl-CoA => CoA + H+ + N2-Succinyl-L-arginine (rxn00601; conditional)
  requires: Arginine N-succinyltransferase, alpha subunit (EC 2.3.1.109) AND Arginine N-succinyltransferase (EC 2.3.1.109) AND Arginine N-succinyltransferase, beta subunit (EC 2.3.1.109)
2 H2O + 2 H+ + N2-Succinyl-L-arginine => CO2 + 2 NH3 + N2-Succinyl-L-ornithine (rxn02927; conditional)
  requires: Succinylarginine dihydrolase (EC 3.5.3.23)
H+ + Carbamoylphosphate + N2-Succinyl-L-ornithine => Phosphate + N-Succinyl-L-citrulline (rxn14372; conditional)
  requires: N-succinylornithine carbamoyltransferase (EC 2.1.3.11)
H2O + 2 H+ + N-Carbamoylputrescine => CO2 + NH3 + Putrescine (rxn00853; conditional)
  requires: N-carbamoylputrescine amidase (3.5.1.53) OR N-carbamoylputrescine amidase (EC 3.5.1.53)
Pyruvate + Putrescine <=> L-Alanine + 4-Aminobutanal (rxn14077; conditional)
Pyruvate + L-Arginine <=> L-Alanine + 2-Oxo-5-guanidinopentanoate (rxn11731; conditional)
H+ + 2-Oxo-5-guanidinopentanoate => CO2 + 4-Guanidinobutanal (rxn02274; conditional)
H2O + NAD + 4-Guanidinobutanal <=> NADH + 2 H+ + 4-Guanidinobutanoate (rxn02273; conditional)
NAD + L-Proline <=> NADH + 2 H+ + 1-Pyrroline-5-carboxylate (rxn00929; conditional)
  requires: Pyrroline-5-carboxylate reductase (EC 1.5.1.2), ProG-like OR Pyrroline-5-carboxylate reductase (EC 1.5.1.2)
L-Proline <=> D-Proline (rxn00933; conditional)
  requires: Proline racemase (EC 5.1.1.4)
NADP + L-Proline <=> NADPH + 2 H+ + 1-Pyrroline-5-carboxylate (rxn00931; conditional)
  requires: Pyrroline-5-carboxylate reductase (EC 1.5.1.2), ProG-like OR Pyrroline-5-carboxylate reductase (EC 1.5.1.2) OR Late competence protein ComER, proline oxidase (EC 1.5.1.2)
H2O + Agmatine => NH3 + N-Carbamoylputrescine (rxn01029; conditional)
  requires: Agmatine deiminase (EC 3.5.3.12)
H2O + 2 H+ + N-Carbamoylsarcosine => CO2 + NH3 + Sarcosine (rxn01140; conditional)
Agmatine + 4-Coumaroyl-CoA => CoA + H+ + N-(4-Guanidinobutyl)-4-hydroxycinnamide (rxn01183; conditional)
ATP + Creatine => ADP + H+ + Phosphocreatine (rxn01371; conditional)
Phosphocreatine => Phosphate + Creatinine (rxn05129; spontaneous)
H2O + Creatinine <=> Creatine (rxn01374; conditional)
Spermidine + S-Adenosylmethioninamine => H+ + 5-Methylthioadenosine + Spermine (rxn02061; conditional)
  requires: Spermine synthase (EC 2.5.1.22)
H2O + O2 + Spermine => H2O2 + Spermidine + 3-Aminopropanal (rxn13388; conditional)
  requires: spermine oxidase (EC 1.5.3.16)
H2O + H+ + Creatinine <=> NH3 + N-Methylhydantoin (rxn02090; conditional)
  requires: Cytosine deaminase (EC 3.5.4.1)
2 H2O + ATP + N-Methylhydantoin => ADP + Phosphate + 2 H+ + N-Carbamoylsarcosine (rxn02281; conditional)
  requires: N-methylhydantoinase B (EC 3.5.2.14) OR N-methylhydantoinase A (EC 3.5.2.14)
L-Glutamate5-semialdehyde => H2O + H+ + 1-Pyrroline-5-carboxylate (rxn02374; spontaneous)
FAD + L-Proline <=> FADH2 + 1-Pyrroline-5-carboxylate (rxn09188; conditional)
  requires: Proline dehydrogenase (EC 1.5.99.8) (Proline oxidase) OR Proline dehydrogenase (EC 1.5.5.2)
H2O + NADP + gamma-glutamyl-gamma-butyraldehyde => NADPH + 2 H+ + gamma-Glutamyl-GABA (rxn05127; conditional)
  requires: Gamma-glutamyl-aminobutyraldehyde dehydrogenase (EC 1.2.1.-)
NADPH + H+ + Putrescine + L-Aspartate4-semialdehyde <=> H2O + NADP + Carboxyspermidine (rxn15947; conditional)
  requires: carboxynorspermidine synthase (EC 1.5.1.43) AND Carboxynorspermidine dehydrogenase, putative (EC 1.1.1.-)
H+ + Carboxyspermidine => CO2 + Spermidine (rxn15949; conditional)
  requires: Carboxynorspermidine decarboxylase (EC 4.1.1.96)